Glycerol degradation via glycerol kinase pathway in Histophilus somni (strain 129Pt) (Haemophilus somnus)

Class: Polyol metabolism

Sub-pathway: glycerone phosphate from sn-glycerol 3-phosphate (anaerobic route)
Step 1 of 1: Anaerobic glycerol-3-phosphate dehydrogenase subunit B, gene glpB (HS_0513), UniProt Q0I239, EC 1.1.5.3
  a quinone + sn-glycerol 3-phosphate = dihydroxyacetone phosphate + a quinol [RHEA:18977]
  Cofactors: FMN
  Evidence for the pathway: by sequence model
